IRAG2 (Homo sapiens): relations recorded in Comparative Toxicogenomics Database
This database curates links between chemicals and genes. Its gene-to-gene pairs are inferred by rule, often only because both genes are linked to the same chemical, so the cited papers may not show a direct effect.

IRAG2 has its expression controlled by TGFB1 [PMID 30165855].
IRAG2 is affected by 17beta-estradiol [PMID 30165855]; 4,4'-sulfonyldiphenol [PMID 34186270]; Bisphenol B [PMID 34186270]; CGP 52608 [PMID 28238834]; Resveratrol [PMID 23557933]; S-(1,2-dichlorovinyl)-L-cysteine [PMID 35811015]; aflatoxin B1 [PMID 20106945, 22100608, 27153756]; all-trans-retinoic acid [PMID 33167477]; arsenite(3-) [PMID 23974009]; benzo[a]pyrene [PMID 22228805, 27195522, 27901495, 32234424]; bisphenol A [PMID 34186270]; bisphenol F [PMID 34186270]; cadmium atom [PMID 35301059]; carmustine [PMID 15980968]; cisplatin [PMID 27594783]; curcumin [PMID 17198877]; ethyl methanesulfonate [PMID 23649840]; formaldehyde [PMID 23649840]; lipopolysaccharide [PMID 35811015]; methyl methanesulfonate [PMID 23649840]; nickel atom [PMID 25583101]; quercetin [PMID 19207037]; rigosertib [PMID 22351695]; silicon dioxide [PMID 25351596].
IRAG2 is in a complex with RORA.